MNXR150535: (9Z)-octadecenoic acid,[reduced NADPH---hemoprotein reductase]:oxygen oxidoreductase (omega-hydroxylating)

Reaction: (9Z)-octadecenoate + [Reduced NADPH---hemoprotein reductase] + O2 = 18-hydroxy-(9Z)-octadecenoate + [Oxidized NADPH---hemoprotein reductase] + H2O
Not balanced or not checked.
Compounds:
- (9Z)-octadecenoate (MNXM1364393; chebi:30823), C18H33O2, charge -1, SMILES CCCCCCCC/C=C\CCCCCCCC(=O)[O-]
- [Reduced NADPH---hemoprotein reductase] (MNXM728239; keggC:C03024)
- O2 (MNXM735438; chebi:15379), O2, charge 0, SMILES O=O
- 18-hydroxy-(9Z)-octadecenoate (MNXM5428; chebi:78424), C18H33O3, charge -1, SMILES O=C([O-])CCCCCCC/C=C\CCCCCCCCO
- [Oxidized NADPH---hemoprotein reductase] (MNXM729103; keggC:C03161)
- H2O (WATER; mnx:WATER), H2O, charge 0, SMILES [H]O[H]
EC numbers: 1.14.14.80 (long-chain fatty acid omega-monooxygenase)

The same reaction in each source database:
- KEGG R09452 ((9Z)-octadecenoic acid,[reduced NADPH---hemoprotein reductase]:oxygen oxidoreductase (omega-hydroxylating)): (9Z)-Octadecenoic acid + [Reduced NADPH---hemoprotein reductase] + Oxygen <=> 18-Hydroxyoleate + [Oxidized NADPH---hemoprotein reductase] + H2O
